EC 4.1.1.119: phenylacetate decarboxylase (BRENDA)
BRENDA pathways: 4-hydroxyphenylacetate degradation
MetaCyc pathways: L-tyrosine degradation IV (to 4-methylphenol)

Beller, H.; Rodrigues, A.; Zargar, K.; Wu, Y.; Saini, A.; Saville, R.; Pereira, J.; Adams, P.; Tringe, S.; Petzold, C.; Keasling, J. Discovery of enzymes for toluene synthesis from anoxic microbial communities (2018), Nat. Chem. Biol., 14, 451-457 .
Organisms: uncultured bacterium
Protein: A0A2P1UAH5
Substrates and products: glycyl radical enzyme. Poor substrate: 4-hydroxyphenylacetate; phenylacetate -> toluene + CO2
Function: physiological function (toluene-producing enzyme PhdB is a glycyl radical enzyme of bacterial origin that catalyzes phenylacetate decarboxylation. Its cognate activating enzyme is PhdA, a radical S-adenosylmethionine enzyme, discovered in two distinct anoxic microbial communities that produce toluene)
Variants: G815A (mutation of the putative site of the glycyl radical, loss of activity)
Crystal structure: molecular modeling of the substrate-bound active sites of PhdB. Important conserved residues, are the sites of the thiyl radical, Cys482 and glycyl radical ,Gly815. PhdB has a hydrophobic pocket including Trp495, Tyr691, and Val693 accommodating the unsubstituted ring of phenylacetate
Cloning: poor solubility of the recombinant protein when expressed in Escherichia coli
Names used: phdB

Zargar, K.; Saville, R.; Phelan, R.M.; Tringe, S.G.; Petzold, C.J.; Keasling, J.D.; Beller, H.R. In vitro characterization of phenylacetate decarboxylase, a novel enzyme catalyzing toluene biosynthesis in an anaerobic microbial community (2016), Sci. Rep., 6, 31362 .
Organisms: uncultured bacterium
Protein: A0A2P1UAH5
Natural substrates and products: phenylacetate -> toluene + CO2
Substrates and products: 2-phenylpropanoate -> ethylbenzene + CO2; 4-hydroxyphenylacetate -> p-cresol + CO2 (activity similar to that with phenylacetate)
Inhibitors (-): 4-Hydroxyphenylacetamide (50-55% inhibition); not inhibitory: atenolol; O2 (irreversible inactivation); Phenaceturic acid (about 70% inhibition); phenylacetamide (50-55% inhibition)
Localisation: soluble
Purification: partial